Reaction catalysed:
- UMP + diphosphate = 5-phospho-alpha-D-ribose 1-diphosphate + uracil
Rhea reactions: UMP + diphosphate = 5-phospho-alpha-D-ribose 1-diphosphate + uracil (RHEA:13017)
Cofactors recorded on its proteins: Mg(2+) (506)
Pathways recorded on its proteins:
- Pyrimidine metabolism; UMP biosynthesis via salvage pathway; UMP from uracil (507)
- Pyrimidine metabolism; CTP biosynthesis via salvage pathway; CTP from cytidine (3)
- Pyrimidine metabolism; UMP biosynthesis via salvage pathway; UMP from uridine (3)
- Pyrimidine metabolism; UMP biosynthesis via de novo pathway; UMP from orotate (1)

Swiss-Prot proteins (704 in 549 organisms):
- Acetivibrio thermocellus (strain ATCC 27405 / DSM 1237 / JCM 9322 / NBRC 103400 / NCIMB 10682 / NRRL B-4536 / VPI 7372) (Clostridium thermocellum): pyrR (A3DE09), upp (A3DIL9)
- Acholeplasma laidlawii (strain PG-8A): upp (A9NEQ2)
- Acidovorax ebreus (strain TPSY) (Diaphorobacter sp. (strain TPSY)): upp (B9MJ16)
- Acidovorax sp. (strain JS42): upp (A1W748)
- Acinetobacter baumannii (strain AB0057): upp (B7I752)
- Acinetobacter baumannii (strain AB307-0294): upp (B7GZA8)
- Acinetobacter baumannii (strain ACICU): upp (B2HU54)
- Acinetobacter baumannii (strain ATCC 17978 / DSM 105126 / CIP 53.77 / LMG 1025 / NCDC KC755 / 5377): upp (A3M2R1)
- Acinetobacter baumannii (strain AYE): upp (B0V8B1)
- Acinetobacter baumannii (strain SDF): upp (B0VU43)
- Acinetobacter baylyi (strain ATCC 33305 / BD413 / ADP1): upp (Q6FE58)
- Actinobacillus pleuropneumoniae serotype 3 (strain JL03): pyrR (B0BTQ6), upp (B0BTQ3)
- Actinobacillus pleuropneumoniae serotype 5b (strain L20): pyrR (A3MZB9), upp (A3MZB6)
- Actinobacillus pleuropneumoniae serotype 7 (strain AP76): pyrR (B3H0R5), upp (B3H0R2)
- Actinobacillus succinogenes (strain ATCC 55618 / DSM 22257 / CCUG 43843 / 130Z): pyrR (A6VMA6), upp (A6VQ76)
- Aeromonas hydrophila subsp. hydrophila (strain ATCC 7966 / DSM 30187 / BCRC 13018 / CCUG 14551 / JCM 1027 / KCTC 2358 / NCIMB 9240 / NCTC 8049): upp (A0KM23)
- Aeromonas salmonicida (strain A449): upp (A4SL29)
- Aeropyrum pernix (strain ATCC 700893 / DSM 11879 / JCM 9820 / NBRC 100138 / K1): upp (Q9YEN3)
- Agathobacter rectalis (strain ATCC 33656 / DSM 3377 / JCM 17463 / KCTC 5835 / VPI 0990) (Eubacterium rectale): upp (C4Z9S1)
- Agrobacterium fabrum (strain C58 / ATCC 33970) (Agrobacterium tumefaciens (strain C58)): upp (Q8UJ06)
- Akkermansia muciniphila (strain ATCC BAA-835 / DSM 22959 / JCM 33894 / BCRC 81048 / CCUG 64013 / CIP 107961 / Muc): pyrR (B2ULR4)
- Aliivibrio fischeri (strain MJ11) (Vibrio fischeri): upp (B5FGY4)
- Aliivibrio salmonicida (strain LFI1238) (Vibrio salmonicida (strain LFI1238)): upp (B6EJU2)
- Alkaliphilus metalliredigens (strain QYMF): pyrR (A6TRX7), upp (A6TK51)
- Alkaliphilus oremlandii (strain OhILAs) (Clostridium oremlandii (strain OhILAs)): pyrR (A8MH75), upp (A8MJX1)
- Anoxybacillus flavithermus (strain DSM 21510 / WK1): upp (B7GMG3)
- Aquifex aeolicus (strain VF5): upp (O67914)
- Arabidopsis thaliana (Mouse-ear cress): UKL3 (Q8VYB2), UKL4 (O65583), UKL5 (Q9LTY6), UPP (Q9M336)
- Arthrobacter sp. (strain FB24): upp (A0JSM6)
- Azotobacter vinelandii (strain DJ / ATCC BAA-1303): upp (C1DEU0)
- Bacillus anthracis: pyrR (Q81WE7), upp (Q81JY5)
- Bacillus anthracis (strain A0248): pyrR (C3P661), upp (C3P1G4)
- Bacillus anthracis (strain CDC 684 / NRRL 3495): pyrR (C3L735), upp (C3LFI9)
- Bacillus caldolyticus: pyrR (P41007), upp (P70881)
- Bacillus cereus (strain 03BB102): pyrR (C1EPQ5), upp (C1F0N8)
- Bacillus cereus (strain AH187): pyrR (B7HLM5), upp (B7HY75)
- Bacillus cereus (strain AH820): pyrR (B7JJX8), upp (B7JGP0)
- Bacillus cereus (strain ATCC 10987 / NRS 248): pyrR (Q732H8), upp (Q72XD8)
- Bacillus cereus (strain ATCC 14579 / DSM 31 / CCUG 7414 / JCM 2152 / NBRC 15305 / NCIMB 9373 / NCTC 2599 / NRRL B-3711): pyrR (Q819R8), upp (Q814V3)
- Bacillus cereus (strain B4264): pyrR (B7H6M7), upp (B7HFL2)
- Bacillus cereus (strain G9842): pyrR (B7IUQ1), upp (B7IQW8)
- Bacillus cereus (strain Q1): pyrR (B9IVW8), upp (B9IRU7)
- Bacillus cereus (strain ZK / E33L): pyrR (Q636D5), upp (Q630T4)
- Bacillus cytotoxicus (strain DSM 22905 / CIP 110041 / 391-98 / NVH 391-98): pyrR (A7GRL6), upp (A7GV65)
- Bacillus licheniformis (strain ATCC 14580 / DSM 13 / JCM 2505 / CCUG 7422 / NBRC 12200 / NCIMB 9375 / NCTC 10341 / NRRL NRS-1264 / Gibson 46): upp (Q65DW6)
- Bacillus mycoides (strain KBAB4) (Bacillus weihenstephanensis): pyrR (A9VTD1), upp (A9VSB3)
- Bacillus pumilus (strain SAFR-032): pyrR (A8FD12), upp (A8FIC0)
- Bacillus subtilis (strain 168): pyrR (P39765), upp (P39149)
- Bacillus thuringiensis (strain Al Hakam): pyrR (A0RHR3), upp (A0RLA2)
- Bacillus thuringiensis subsp. konkukian (strain 97-27): pyrR (Q6HES3), upp (Q6HAX0)
- Bacillus velezensis (strain DSM 23117 / BGSC 10A6 / LMG 26770 / FZB42) (Bacillus amyloliquefaciens subsp. plantarum): pyrR (A7Z4G7), upp (A7Z9Q8)
- Beutenbergia cavernae (strain ATCC BAA-8 / DSM 12333 / CCUG 43141 / JCM 11478 / NBRC 16432 / NCIMB 13614 / HKI 0122): upp (C5BXA3)
- Bifidobacterium adolescentis (strain ATCC 15703 / DSM 20083 / NCTC 11814 / E194a): upp (A0ZZM2)
- Bifidobacterium animalis subsp. lactis (strain AD011): upp (B8DVI9)
- Bifidobacterium longum (strain DJO10A): upp (B3DPH5)
- Bifidobacterium longum subsp. infantis (strain ATCC 15697 / DSM 20088 / JCM 1222 / NCTC 11817 / S12): upp (B7GNR5)
- Blochmanniella floridana: upp (Q7VRS9)
- Blochmanniella pennsylvanica (strain BPEN): upp (Q492F3)
- Bordetella avium (strain 197N): upp (Q2KWB3)
- Bordetella bronchiseptica (strain ATCC BAA-588 / NCTC 13252 / RB50) (Alcaligenes bronchisepticus): upp (Q7WMM5)
- Bordetella parapertussis (strain 12822 / ATCC BAA-587 / NCTC 13253): upp (Q7WB58)
- Bordetella pertussis (strain Tohama I / ATCC BAA-589 / NCTC 13251): upp (Q7VZ79)
- Bordetella petrii (strain ATCC BAA-461 / DSM 12804 / CCUG 43448 / CIP 107267 / Se-1111R): upp (A9HZV9)
- Bradyrhizobium diazoefficiens (strain JCM 10833 / BCRC 13528 / IAM 13628 / NBRC 14792 / USDA 110): upp (Q89E48)
- Brevibacillus brevis (strain 47 / JCM 6285 / NBRC 100599): pyrR (C0ZG45), upp (C0Z818)
- Brucella abortus (strain S19): upp (B2SC51)
- Brucella abortus biovar 1 (strain 9-941): upp (Q576P9)
- Brucella anthropi (strain ATCC 49188 / DSM 6882 / CCUG 24695 / JCM 21032 / LMG 3331 / NBRC 15819 / NCTC 12168 / Alc 37) (Ochrobactrum anthropi): upp (A6WYH9)
- Brucella canis (strain ATCC 23365 / NCTC 10854 / RM-666): upp (A9MCZ3)
- Brucella melitensis biotype 1 (strain ATCC 23456 / CCUG 17765 / NCTC 10094 / 16M): upp (Q8YDE5)
- Brucella melitensis biotype 2 (strain ATCC 23457): upp (C0RMK4)
- Brucella ovis (strain ATCC 25840 / 63/290 / NCTC 10512): upp (A5VVW9)
- Brucella suis (strain ATCC 23445 / NCTC 10510): upp (A9WW75)
- Brucella suis biovar 1 (strain 1330): upp (Q8FUZ2)
- Burkholderia ambifaria (strain ATCC BAA-244 / DSM 16087 / CCUG 44356 / LMG 19182 / AMMD) (Burkholderia cepacia (strain AMMD)): upp (Q0BD86)
- Burkholderia ambifaria (strain MC40-6): upp (B1YU48)
- Burkholderia cenocepacia (strain ATCC BAA-245 / DSM 16553 / LMG 16656 / NCTC 13227 / J2315 / CF5610) (Burkholderia cepacia (strain J2315)): upp (B4E5R5)
- Burkholderia lata (strain ATCC 17760 / DSM 23089 / LMG 22485 / NCIMB 9086 / R18194 / 383): upp (Q39EA2)
- Burkholderia mallei (strain ATCC 23344): upp (Q62IJ1)
- Burkholderia mallei (strain NCTC 10229): upp (A2S4B1)
- Burkholderia mallei (strain NCTC 10247): upp (A3MI49)
- Burkholderia mallei (strain SAVP1): upp (A1V2G4)
- Burkholderia multivorans (strain ATCC 17616 / 249): upp (A9AJK1)
- Burkholderia orbicola (strain MC0-3): upp (B1JW40)
- Burkholderia pseudomallei (strain 1106a): upp (A3NT50)
- Burkholderia pseudomallei (strain 1710b): upp (Q3JUF6)
- Burkholderia pseudomallei (strain 668): upp (A3N7G1)
- Burkholderia pseudomallei (strain K96243): upp (Q63VS8)
- Burkholderia thailandensis (strain ATCC 700388 / DSM 13276 / CCUG 48851 / CIP 106301 / E264): upp (Q2SZS9)
- Burkholderia vietnamiensis (strain G4 / LMG 22486) (Burkholderia cepacia (strain R1808)): upp (A4JGH4)
- Caenorhabditis elegans: R12E2.11 (O61790)
- Caldanaerobacter subterraneus subsp. tengcongensis (strain DSM 15242 / JCM 11007 / NBRC 100824 / MB4) (Thermoanaerobacter tengcongensis): pyrR (Q8R9R3), upp (Q8RD94)
- Caldicellulosiruptor bescii (strain ATCC BAA-1888 / DSM 6725 / KCTC 15123 / Z-1320) (Anaerocellum thermophilum): pyrR (B9MS19)
- Caldicellulosiruptor saccharolyticus (strain ATCC 43494 / DSM 8903 / Tp8T 6331): pyrR (A4XKS9)
- Campylobacter concisus (strain 13826): upp (A7ZFB7)
- Campylobacter curvus (strain 525.92): upp (A7H0F9)
- Campylobacter fetus subsp. fetus (strain 82-40): upp (A0RR59)
- Campylobacter jejuni (strain RM1221): upp (Q5HTC1)
- Campylobacter jejuni subsp. jejuni serotype O:2 (strain ATCC 700819 / NCTC 11168): upp (Q9PN13)
- Campylobacter jejuni subsp. jejuni serotype O:23/36 (strain 81-176): upp (A1W0S0)
- Campylobacter jejuni subsp. jejuni serotype O:6 (strain 81116 / NCTC 11828): upp (A8FMZ1)
- Caulobacter sp. (strain K31): upp (B0T2R0)
- Caulobacter vibrioides (strain ATCC 19089 / CIP 103742 / CB 15) (Caulobacter crescentus): upp (Q9A627)
- Caulobacter vibrioides (strain NA1000 / CB15N) (Caulobacter crescentus): upp (B8GYP3)
- Chlamydia muridarum (strain MoPn / Nigg): upp (Q9PJJ6)
- Chloroflexus aggregans (strain MD-66 / DSM 9485): pyrR (B8G8T1)
- Chloroflexus aurantiacus (strain ATCC 29364 / DSM 637 / Y-400-fl): pyrR (B9LFU4)
- Chloroflexus aurantiacus (strain ATCC 29366 / DSM 635 / J-10-fl): pyrR (A9WDU6)
- Chromobacterium violaceum (strain ATCC 12472 / DSM 30191 / JCM 1249 / CCUG 213 / NBRC 12614 / NCIMB 9131 / NCTC 9757 / MK): upp (Q7NS06)
- Chromohalobacter israelensis (strain ATCC BAA-138 / DSM 3043 / CIP 106854 / NCIMB 13768 / 1H11) (Chromohalobacter salexigens): upp (Q1QVR2)
- Citrifermentans bemidjiense (strain ATCC BAA-1014 / DSM 16622 / JCM 12645 / Bem) (Geobacter bemidjiensis): pyrR (B5EB48), upp (B5EBM3)
- Citrobacter koseri (strain ATCC BAA-895 / CDC 4225-83 / SGSC4696): upp (A8AD93)
- Clavibacter michiganensis subsp. michiganensis (strain NCPPB 382): upp (A5CNC6)
- Clostridioides difficile (strain 630) (Peptoclostridium difficile): pyrR (Q182T5), upp (Q180X8)
- Clostridium acetobutylicum (strain ATCC 824 / DSM 792 / JCM 1419 / IAM 19013 / LMG 5710 / NBRC 13948 / NRRL B-527 / VKM B-1787 / 2291 / W): pyrR (Q97HA0), upp (Q97F73)
- Clostridium beijerinckii (strain ATCC 51743 / NCIMB 8052) (Clostridium acetobutylicum): pyrR (A6LTU0), upp (A6LQG6)
- Clostridium botulinum (strain 657 / Type Ba4): upp (C3KYI1)
- Clostridium botulinum (strain ATCC 19397 / Type A): upp (A7FQG8)
- Clostridium botulinum (strain Alaska E43 / Type E3): pyrR (B2V4U3), upp (B2UZI9)
- Clostridium botulinum (strain Eklund 17B / Type B): pyrR (B2TS13), upp (B2TJY9)
- Clostridium botulinum (strain Hall / ATCC 3502 / NCTC 13319 / Type A): upp (A5HY41)
- Clostridium botulinum (strain Kyoto / Type A2): upp (C1FQA3)
- Clostridium botulinum (strain Langeland / NCTC 10281 / Type F): upp (A7G9P8)
- Clostridium botulinum (strain Loch Maree / Type A3): upp (B1KSR7)
- Clostridium botulinum (strain Okra / Type B1): upp (B1IE69)
- Clostridium kluyveri (strain ATCC 8527 / DSM 555 / NBRC 12016 / NCIMB 10680 / K1): pyrR (A5N7G2), upp (A5N3J1)
- Clostridium kluyveri (strain NBRC 12016): upp (B9DX75)
- Clostridium novyi (strain NT): pyrR (A0Q074), upp (A0Q306)
- Clostridium perfringens (strain 13 / Type A): pyrR (Q8XJB2), upp (Q8XIC4)
- Clostridium perfringens (strain ATCC 13124 / DSM 756 / JCM 1290 / NCIMB 6125 / NCTC 8237 / Type A): pyrR (Q0TPA8), upp (Q0TNB4)
- Clostridium perfringens (strain SM101 / Type A): pyrR (Q0SRX5), upp (Q0SQY5)
- Clostridium tetani (strain Massachusetts / E88): upp (Q898X9)
- Colwellia psychrerythraea (strain 34H / ATCC BAA-681) (Vibrio psychroerythus): upp (Q47W53)
- Corynebacterium aurimucosum (strain ATCC 700975 / DSM 44827 / CIP 107346 / CN-1) (Corynebacterium nigricans): upp (C3PLD0)
- Corynebacterium diphtheriae (strain ATCC 700971 / NCTC 13129 / Biotype gravis): pyrR (Q6NH12), upp (Q6NIX4)
- Corynebacterium efficiens (strain DSM 44549 / YS-314 / AJ 12310 / JCM 11189 / NBRC 100395): pyrR (Q8FT38), upp (Q8FRQ5)
- Corynebacterium glutamicum (strain ATCC 13032 / DSM 20300 / JCM 1318 / BCRC 11384 / CCUG 27702 / LMG 3730 / NBRC 12168 / NCIMB 10025 / NRRL B-2784 / 534): pyrR (P59011), upp (P58998)
- Corynebacterium glutamicum (strain R): pyrR (A4QEI8), upp (A4QC29)
- Corynebacterium jeikeium (strain K411): upp (Q4JTK4)
- Corynebacterium kroppenstedtii (strain DSM 44385 / JCM 11950 / CIP 105744 / CCUG 35717): upp (C4LKC1)
- Corynebacterium urealyticum (strain ATCC 43042 / DSM 7109): upp (B1VF60)
- Cutibacterium acnes (strain DSM 16379 / KPA171202) (Propionibacterium acnes): upp (Q6A5S3)
- Dehalococcoides mccartyi (strain ATCC BAA-2100 / JCM 16839 / KCTC 5957 / BAV1): pyrR (A5FQE0)
- Dehalococcoides mccartyi (strain ATCC BAA-2266 / KCTC 15142 / 195) (Dehalococcoides ethenogenes (strain 195)): pyrR (Q3Z788)
- Dehalococcoides mccartyi (strain CBDB1): pyrR (Q3ZY75)
- Deinococcus deserti (strain DSM 17065 / CIP 109153 / LMG 22923 / VCD115): pyrR (C1CX80)
- Deinococcus radiodurans (strain ATCC 13939 / DSM 20539 / JCM 16871 / CCUG 27074 / LMG 4051 / NBRC 15346 / NCIMB 9279 / VKM B-1422 / R1): pyrR (Q9RVB9), upp (Q9RU32)
- Delftia acidovorans (strain DSM 14801 / SPH-1): upp (A9BWD4)
- Desulfitobacterium hafniense (strain DSM 10664 / DCB-2): upp (B8FZ68)
- Desulfitobacterium hafniense (strain Y51): upp (Q24MM7)
- Desulforapulum autotrophicum (strain ATCC 43914 / DSM 3382 / VKM B-1955 / HRM2) (Desulfobacterium autotrophicum): upp (C0QHT9)
- Desulfosudis oleivorans (strain DSM 6200 / JCM 39069 / Hxd3) (Desulfococcus oleovorans): pyrR (A9A079)
- Desulfotalea psychrophila (strain LSv54 / DSM 12343): upp (Q6AQH2)
- Desulfovibrio desulfuricans (strain ATCC 27774 / DSM 6949 / MB): upp (B8IZH6)
- Dictyoglomus thermophilum (strain ATCC 35947 / DSM 3960 / H-6-12): upp (B5YDB8)
- Dictyoglomus turgidum (strain DSM 6724 / Z-1310): upp (B8E009)
- Dictyostelium discoideum (Social amoeba): uprt (Q55GQ6)
- Ectopseudomonas mendocina (strain ymp) (Pseudomonas mendocina): upp (A4XQU8)
- Edwardsiella ictaluri (strain 93-146): upp (C5BHQ5)
- Elusimicrobium minutum (strain Pei191): pyrR (B2KCN3)
- Endomicrobium trichonymphae: pyrR (B1GYY9)
- Enterobacter sp. (strain 638): upp (A4WD70)
- Enterococcus faecalis (strain ATCC 47077 / OG1RF): pyrR (F2MMP6)
- Enterococcus faecalis (strain ATCC 700802 / V583): pyrR (P0DH77), upp (Q831G0)
- Escherichia coli (strain 55989 / EAEC): upp (B7LCN8)
- Escherichia coli (strain ATCC 8739 / DSM 1576 / NBRC 3972 / NCIMB 8545 / WDCM 00012 / Crooks): upp (B1IWG2)
- Escherichia coli (strain K12 / DH10B): upp (B1XAX3)
- Escherichia coli (strain K12 / MC4100 / BW2952): upp (C4ZX73)
- Escherichia coli (strain K12): upp (P0A8F0)
- Escherichia coli (strain SE11): upp (B6I570)
- Escherichia coli (strain SMS-3-5 / SECEC): upp (B1LNE8)
- Escherichia coli O127:H6 (strain E2348/69 / EPEC): upp (B7UGN6)
- Escherichia coli O139:H28 (strain E24377A / ETEC): upp (A7ZPU1)
- Escherichia coli O157:H7: upp (P0A8F2)
- Escherichia coli O157:H7 (strain EC4115 / EHEC): upp (B5Z035)
- Escherichia coli O17:K52:H18 (strain UMN026 / ExPEC): upp (B7N680)
- Escherichia coli O1:K1 / APEC: upp (A1ADZ1)
- Escherichia coli O45:K1 (strain S88 / ExPEC): upp (B7MHX9)
- Escherichia coli O6:H1 (strain CFT073 / ATCC 700928 / UPEC): upp (P0A8F1)
- Escherichia coli O6:K15:H31 (strain 536 / UPEC): upp (Q0TEZ0)
- Escherichia coli O7:K1 (strain IAI39 / ExPEC): upp (B7NQN7)
- Escherichia coli O8 (strain IAI1): upp (B7M7K2)
- Escherichia coli O81 (strain ED1a): upp (B7MYC5)
- Escherichia coli O9:H4 (strain HS): upp (A8A2Z0)
- Escherichia fergusonii (strain ATCC 35469 / DSM 13698 / CCUG 18766 / IAM 14443 / JCM 21226 / LMG 7866 / NBRC 102419 / NCTC 12128 / CDC 0568-73): upp (B7LKE4)
- Exiguobacterium artemiae (strain DSM 17290 / CCUG 55495 / CIP 109462 / JCM 13490 / 255-15) (Exiguobacterium sibiricum): upp (B1YEG7)
- Exiguobacterium sp. (strain ATCC BAA-1283 / AT1b): upp (C4KYT2)
- Fervidobacterium nodosum (strain ATCC 35602 / DSM 5306 / Rt17-B1): upp (A7HJR3)
- Finegoldia magna (strain ATCC 29328 / DSM 20472 / WAL 2508) (Peptostreptococcus magnus): upp (B0S2A9)
- Francisella philomiragia subsp. philomiragia (strain ATCC 25017 / CCUG 19701 / FSC 153 / O#319-036): upp (B0TYR5)
- Francisella tularensis subsp. holarctica (strain LVS): upp (Q2A285)
- Francisella tularensis subsp. mediasiatica (strain FSC147): upp (B2SDI9)
- Francisella tularensis subsp. novicida (strain ATCC 15482 / CCUG 33449 / U112): upp (A0Q5K6)
- Francisella tularensis subsp. tularensis (strain SCHU S4 / Schu 4): upp (Q5NGW1)
- Francisella tularensis subsp. tularensis (strain WY96-3418): upp (A4IZ90)
- Fusobacterium nucleatum subsp. nucleatum (strain ATCC 25586 / DSM 15643 / BCRC 10681 / CIP 101130 / JCM 8532 / KCTC 2640 / LMG 13131 / VPI 4355): pyrR (Q8RG90), upp (Q8RG35)
- Geobacillus kaustophilus (strain HTA426): pyrR (Q5L0U8), upp (Q5KUI3)
- Geobacillus sp. (strain WCH70): pyrR (C5D8P5), upp (C5D9M4)
- Geobacillus thermodenitrificans (strain NG80-2): pyrR (A4IM28)
- Geobacter sp. (strain M21): pyrR (C6DZ53), upp (C6DZH8)
- Geobacter sulfurreducens (strain ATCC 51573 / DSM 12127 / PCA): pyrR (Q74DP6), upp (Q74EM9)
- Gillisella ampelina (strain ATCC BAA-846 / DSM 112012 / S4) (Agrobacterium vitis): upp (B9JYP9)
- Glaesserella parasuis serovar 5 (strain SH0165) (Haemophilus parasuis): upp (B8F5N2)
- Gloeothece citriformis (strain PCC 7424) (Cyanothece sp. (strain PCC 7424)): pyrR (B7KKJ9)
- Haemophilus ducreyi (strain 35000HP / ATCC 700724): pyrR (Q7VM31), upp (Q7VM34)
- Haemophilus influenzae (strain 86-028NP): pyrR (Q4QN84), upp (Q4QJV5)
- Haemophilus influenzae (strain ATCC 51907 / DSM 11121 / KW20 / Rd): pyrR (P44722), upp (P43857)
- Haemophilus influenzae (strain PittEE): pyrR (A5UA30), upp (A5UBP1)
- Haemophilus influenzae (strain PittGG): pyrR (A5UGX0), upp (A5UF76)
- Hahella chejuensis (strain KCTC 2396): upp (Q2SN06)
- Halalkalibacterium halodurans (strain ATCC BAA-125 / DSM 18197 / FERM 7344 / JCM 9153 / C-125) (Bacillus halodurans): pyrR (Q9K9V4), upp (Q9K6G5)
- Haloarcula marismortui (strain ATCC 43049 / DSM 3752 / JCM 8966 / VKM B-1809) (Halobacterium marismortui): upp (Q5UZD3)
- Halobacterium salinarum (strain ATCC 29341 / DSM 671 / R1): upp (B0R7K0)
- Halobacterium salinarum (strain ATCC 700922 / JCM 11081 / NRC-1) (Halobacterium halobium): upp (Q9HN05)
- Haloquadratum walsbyi (strain DSM 16790 / HBSQ001): upp (Q18DK8)
- Halorubrum lacusprofundi (strain ATCC 49239 / DSM 5036 / JCM 8891 / ACAM 34): upp (B9LUM1)
- Heliobacterium modesticaldum (strain ATCC 51547 / Ice1): upp (B0TI63)
- Herpetosiphon aurantiacus (strain ATCC 23779 / DSM 785 / 114-95): pyrR (A9AVM2)
- Histophilus somni (strain 129Pt) (Haemophilus somnus): upp (Q0I4P2)
- Histophilus somni (strain 2336) (Haemophilus somnus): upp (B0UW86)
- Kineococcus radiotolerans (strain ATCC BAA-149 / DSM 14245 / SRS30216): upp (A6W572)
- Klebsiella pneumoniae subsp. pneumoniae (strain ATCC 700721 / MGH 78578): upp (A6TCB0)
- Klebsiella variicola (strain 342) (Klebsiella pneumoniae): upp (B5XNQ4)
- Kocuria rhizophila (strain ATCC 9341 / DSM 348 / NBRC 103217 / DC2201): upp (B2GFU4)
- Lachancea kluyveri (Yeast) (Saccharomyces kluyveri): FUR1 (A5H0J4)
- Lachnoclostridium phytofermentans (strain ATCC 700394 / DSM 18823 / ISDg) (Clostridium phytofermentans): upp (A9KIB0)
- Lacticaseibacillus casei (strain BL23) (Lactobacillus casei): upp (B3WDL1)
- Lacticaseibacillus paracasei (strain ATCC 334 / BCRC 17002 / CCUG 31169 / CIP 107868 / KCTC 3260 / NRRL B-441) (Lactobacillus paracasei): upp (Q03A25)
- Lactiplantibacillus plantarum (strain ATCC BAA-793 / NCIMB 8826 / WCFS1) (Lactobacillus plantarum): pyrR1 (P71479), pyrR2 (P59389), upp (Q9RE01)
- Lactobacillus acidophilus (strain ATCC 700396 / NCK56 / N2 / NCFM): upp (Q9RGY8)
- Lactobacillus delbrueckii subsp. bulgaricus (strain ATCC 11842 / DSM 20081 / BCRC 10696 / JCM 1002 / NBRC 13953 / NCIMB 11778 / NCTC 12712 / WDCM 00102 / Lb 14): upp (Q1GAX2)
- Lactobacillus delbrueckii subsp. bulgaricus (strain ATCC BAA-365 / Lb-18): upp (Q04BB0)
- Lactobacillus gasseri (strain ATCC 33323 / DSM 20243 / BCRC 14619 / CIP 102991 / JCM 1131 / KCTC 3163 / NCIMB 11718 / NCTC 13722 / AM63): upp (Q042K8)
- Lactobacillus helveticus (strain DPC 4571): upp (A8YUJ4)
- Lactococcus lactis subsp. cremoris (strain MG1363): upp (P50926)
- Lactococcus lactis subsp. cremoris (strain SK11): pyrR (Q02XW4), upp (Q02WM7)
- Lactococcus lactis subsp. lactis (strain IL1403) (Streptococcus lactis): upp (Q9CEC9)
- Laribacter hongkongensis (strain HLHK9): upp (C1DC78)
- Latilactobacillus sakei (Lactobacillus sakei): upp (Q93CX7)
- Latilactobacillus sakei subsp. sakei (strain 23K) (Lactobacillus sakei subsp. sakei): pyrR (Q38X29), upp (Q38WJ8)
- Legionella pneumophila (strain Corby): upp (A5IE48)
- Legionella pneumophila (strain Lens): upp (Q5WUK0)
- Legionella pneumophila (strain Paris): upp (Q5X340)
- Legionella pneumophila subsp. pneumophila (strain Philadelphia 1 / ATCC 33152 / DSM 7513): upp (Q5ZTB9)
- Leifsonia xyli subsp. xyli (strain CTCB07): pyrR (Q6AF89), upp (Q6AHB4)
- Leuconostoc citreum (strain KM20): pyrR (B1MZJ0)
- Leuconostoc mesenteroides subsp. mesenteroides (strain ATCC 8293 / DSM 20343 / BCRC 11652 / CCM 1803 / JCM 6124 / NCDO 523 / NBRC 100496 / NCIMB 8023 / NCTC 12954 / NRRL B-1118 / 37Y): pyrR (Q03WF7)
- Levilactobacillus brevis (strain ATCC 367 / BCRC 12310 / CIP 105137 / JCM 1170 / LMG 11437 / NCIMB 947 / NCTC 947) (Lactobacillus brevis): pyrR (Q03S48), upp (Q03QY1)
- Ligilactobacillus salivarius (strain UCC118) (Lactobacillus salivarius): pyrR (Q1WTX5), upp (Q1WUD3)
- Limosilactobacillus fermentum (strain NBRC 3956 / LMG 18251) (Lactobacillus fermentum): pyrR (B2GEZ3), upp (B2GAT5)
- Limosilactobacillus reuteri (strain DSM 20016) (Lactobacillus reuteri): upp (A5VIQ0)
- Limosilactobacillus reuteri subsp. reuteri (strain JCM 1112) (Lactobacillus reuteri): pyrR (B2G552), upp (B2G680)
- Listeria innocua serovar 6a (strain ATCC BAA-680 / CLIP 11262): pyrR (Q92AG8), upp (Q927V5)
- Listeria monocytogenes serotype 4a (strain HCC23): pyrR (B8DDR2), upp (B8DBH1)
- Listeria monocytogenes serotype 4b (strain CLIP80459): pyrR (C1KWD9), upp (C1KYV5)
- Listeria monocytogenes serotype 4b (strain F2365): pyrR (Q71YH6), upp (Q71WP0)
- Listeria monocytogenes serovar 1/2a (strain ATCC BAA-679 / EGD-e): pyrR (Q8Y660), upp (Q8Y4B3)
- Listeria welshimeri serovar 6b (strain ATCC 35897 / DSM 20650 / CCUG 15529 / CIP 8149 / NCTC 11857 / SLCC 5334 / V8): pyrR (A0AJU5), upp (A0ALM3)
- Lysinibacillus sphaericus (strain C3-41): upp (B1HM47)
- Macrococcoides caseolyticum (strain JCSC5402) (Macrococcus caseolyticus): pyrR (B9EB64), upp (B9E8F4)
- Malacoplasma penetrans (strain HF-2) (Mycoplasma penetrans): upp (Q8EUA1)
- Mannheimia succiniciproducens (strain KCTC 0769BP / MBEL55E): pyrR (Q65UX5), upp (Q65RC3)
- Maridesulfovibrio salexigens (strain ATCC 14822 / DSM 2638 / NCIMB 8403 / VKM B-1763) (Desulfovibrio salexigens): upp (C6BSG3)
- Marinobacter nauticus (strain ATCC 700491 / DSM 11845 / VT8) (Marinobacter aquaeolei): upp (A1U241)
- Mesoplasma florum (strain ATCC 33453 / NBRC 100688 / NCTC 11704 / L1) (Acholeplasma florum): upp (Q6F210)
- Mesorhizobium japonicum (strain LMG 29417 / CECT 9101 / MAFF 303099) (Mesorhizobium loti (strain MAFF 303099)): upp (Q98GV3)
- Metallosphaera sedula (strain ATCC 51363 / DSM 5348 / JCM 9185 / NBRC 15509 / TH2): upp (A4YCQ1)

This is EC 2.4.2.9, uracil phosphoribosyltransferase.
Other names: UMP diphosphorylase; UMP pyrophosphorylase
Class: Transferases (EC 2.-.-.-) > Glycosyltransferases (EC 2.4.-.-) > Pentosyltransferases (EC 2.4.2.-) (part 1 of 2)
